MNXR201620: reaction in the MetaNetX namespace

Reaction: 2 PMF [side 1] + glycyl-L-aspartate [side 1] = 2 PMF [side 2] + glycyl-L-aspartate [side 2]
Mass and charge balanced. Transport between compartments.
Compounds:
- PMF (MNXM01; mnx:PMF), H, charge 1, SMILES [H+]
- glycyl-L-aspartate (MNXM731366; chebi:191204), C6H9N2O5, charge -1, SMILES [NH3+]CC(=O)N[C@@H](CC(=O)[O-])C(=O)[O-]

The same reaction in each source database:
- Rhea 71687: glycyl-L-aspartate(out) + 2 H(+)(out) = glycyl-L-aspartate(in) + 2 H(+)(in)
